cremeomycin biosynthesis

Organisms with evidence: Corynebacterium glutamicum ATCC 13032, Bacillus subtilis, Escherichia coli str. K-12 substr. MG1655, Methanocaldococcus jannaschii, Arabidopsis thaliana, Halomonas elongata DSM 2581, Vibrio cholerae, Streptomyces griseus
Source: MetaCyc
The source copy stores no step order; order and directions below are inferred from shared metabolites.

Reaction steps:
1. L-aspartate + ATP => L-aspartyl-4-phosphate + ADP (EC 2.7.2.4; ASPARTATEKIN-RXN)
   enzyme: aspartokinase [Corynebacterium glutamicum], encoded by lysCβ (Cgl0251)
   enzyme: aspartate kinase I [Bacillus subtilis], encoded by dapG (BSU16760); inhibited by meso-diaminopimelate; located in cytosol
   enzyme: aspartate kinase [Escherichia coli], encoded by thrA (b0002); activated by L-homoserine; inhibited by L-threonine (competitive), L-lysine
   enzyme: aspartate kinase [Methanocaldococcus jannaschii], encoded by MJ0571; cofactors: Mg2+; inhibited by L-threonine (competitive)
   enzyme: aspartate kinase [Escherichia coli], encoded by lysC (b4024); inhibited by L-lysine (allosteric), S-(2-aminoethyl)-L-cysteine, L-leucine; located in cytosol
   enzyme: aspartate kinase [Escherichia coli], encoded by metL (b3940); located in cytosol
   enzyme: aspartate kinase [Arabidopsis thaliana], encoded by AK3 (At3g02020)
   enzyme: aspartate kinase II [Bacillus subtilis], encoded by lysCβ (BSU28470); activated by ammonium, K+; inhibited by L-lysine (noncompetitive)
   enzyme: aspartokinase [Halomonas elongata DSM 2581], encoded by lysC (E1V8H0)
   enzyme: aspartate kinase III [Bacillus subtilis], encoded by yclM (BSU03790); activated by L-threonine (allosteric); inhibited by L-lysine (noncompetitive)
2. L-aspartyl-4-phosphate + NADPH + H+ <=> L-aspartate 4-semialdehyde + phosphate + NADP+ (EC 1.2.1.11; ASPARTATE-SEMIALDEHYDE-DEHYDROGENASE-RXN)
   enzyme: aspartate-semialdehyde dehydrogenase [Methanocaldococcus jannaschii], encoded by asd (MJ0205)
   enzyme: aspartate semialdehyde dehydrogenase [Arabidopsis thaliana], encoded by AT1G14810 (Q8VYI4)
   enzyme: aspartate-β-semialdehyde dehydrogenase [Vibrio cholerae], encoded by asd (VC_2036)
   enzyme: aspartate-semialdehyde dehydrogenase [Halomonas elongata DSM 2581], encoded by asd (E1VB58); inhibited by formaldehyde
   enzyme: aspartate-semialdehyde dehydrogenase [Escherichia coli], encoded by asd (b3433); inhibited by glutathione, boric acid, 5,5'-dithio-bis-2-nitrobenzoate, ammonium, Na+, L-2-amino-4-oxo-5-chloropentanoate (competitive), K+, iodoacetate (noncompetitive), p-hydroxymercuribenzoate (noncompetitive), tris, N-ethylmaleimide (noncompetitive), L-cystine; located in cytosol
   enzyme: aspartate semialdehyde dehydrogenase [Bacillus subtilis], encoded by asd (BSU16750)
3. L-aspartate 4-semialdehyde + glycerone phosphate <=> 2-amino-4,5-dihydroxy-6-oxo-7-(phosphooxy)heptanoate (EC 4.1.2.56; RXN-13865)
   enzyme: 2-amino-4,5-dihydroxy-6-one-heptanoic acid-7-phosphate synthase [Streptomyces griseus], encoded by griI (A0JC77)
4. 2-amino-4,5-dihydroxy-6-oxo-7-(phosphooxy)heptanoate => H+ + 3-amino-4-hydroxybenzoate + phosphate + 2 H2O (EC 4.1.99.20; RXN-13866)
   enzyme: 3-amino-4-hydroxybenzoic acid synthase [Streptomyces griseus], encoded by griH (A0JC76); cofactors: Mn2+
5. 3-amino-4-hydroxybenzoate + oxygen + NADPH + H+ => 3-amino-2,4-dihydroxybenzoate + H2O + NADP+ (EC 1.14.13.249; RXN-21732)
   enzyme: 3-amino-4-hydroxybenzoate 2-monooxygenase, gene not recorded
6. S-adenosyl-L-methionine + 3-amino-2,4-dihydroxybenzoate => S-adenosyl-L-homocysteine + 3-amino-2-hydroxy-4-methoxybenzoate + H+ (EC 2.1.1.380; RXN-21733)
   enzyme: 3-amino-4-hydroxybenzoate 4-O-methyltransferase, gene not recorded
7. ATP + 3-amino-2-hydroxy-4-methoxybenzoate + nitrite => cremeomycin + H2O + AMP + diphosphate (EC 6.7.1.1; RXN-22533)
   enzyme: 3-amino-2-hydroxy-4-methoxybenzoate diazotase, gene not recorded

Genes (12): lysCβ, dapG, thrA, MJ0571, lysC, metL, AK3, yclM, asd, AT1G14810, griI, griH

Identifier: PWY-8296
Pathway class: Secondary Metabolite Biosynthesis
Expected taxonomic range: Actinomycetia
Key reactions: 3-amino-2-hydroxy-4-methoxybenzoate diazotase
